Reaction: 2 S-adenosyl-L-methionine zwitterion (CHEBI:59789) + L-argininium residue (CHEBI:29965) => 2 S-adenosyl-L-homocysteine zwitterion (CHEBI:57856) + N(omega),N(omega)-dimethyl-L-arginine(1+) residue (CHEBI:61897) + 2 hydron (CHEBI:15378)

Catalytic residues:
- Asp51 (Asp51 in PDB 1or8 chain A, CATH 3.40.50.150): proton shuttle (general acid/base)
- His293 (His293 in PDB 1or8 chain A, CATH 2.70.160.11): proton shuttle (general acid/base)
- Glu144 (Glu144 in PDB 1or8 chain A, CATH 3.40.50.150): electrostatic stabiliser
- Glu153 (Glu153 in PDB 1or8 chain A, CATH 3.40.50.150): electrostatic stabiliser

Mechanism proposal 1 (rating 3 of 3): Type I PRMTs are known to catalyse the mono- and asymmetric dimethylation of Arg residues although it is unclear if they do this via (i) release the monomethylated species before rebinding it to facilitate the second methylation event, i.e., a distributive mechanism, or (ii) bind to its substrates such that mono- and dimethylation occur sequentially without the release of the monomethylated species, i.e., a processive mechanism. Similar to histone lysine methyltransferases, methyl transfer proceeds through an SN2 mechanism. The proton elimination step after methyl transfer is hypothesised to occur through a His-Asp proton relay system
Step 1. 
References: (PMID:12737817); (PMID:17960915); (PMID:10899106); (PMID:18771293)

The enzyme is type I protein arginine methyltransferase (EC 2.1.1.319), M-CSA entry 872. Reference protein: Prmt1 (Q63009) of Rattus norvegicus (Rat).
This eukaryotic enzyme catalyses the sequential dimethylation of one of the terminal guanidino nitrogen atoms in arginine residues, resulting in formation of asymmetric dimethylarginine residues.
